a trans-delta2-cis,cis-delta21,39-C58:3-[acp] (cpd28627) in ModelSEED biochemistry

formula C72H134N3O9PR2S, charge 0; SMILES *[NH2+][C@@H](COP(=O)([O-])OCC(C)(C)[C@@H](O)C(=O)NCCC(=O)NCCSC(=O)/C=C/CCCCCCCCCCCCCCCCC/C=C\CCCCCCCCCCCCCCCC/C=C\CCCCCCCCCCCCCCCCCC)C(*)=O

Synonyms: trans-D2-cis-cis-D21-39-C58-3-ACPs; trans-D2-cis-cis-D21-39-C58-3-acyl-carrier-protein

MetaCyc trans-D2-cis-cis-D21-39-C58-3-ACPs

Formed in:
- a cis,cis-delta21,39-3-hydroxyC58:2-[acp] <=> H2O + a trans-delta2-cis,cis-delta21,39-C58:3-[acp] (rxn26689)
Consumed in:
- NADH + H+ + a trans-delta2-cis,cis-delta21,39-C58:3-[acp] <=> NAD + a cis,cis-delta21,39-C58:2-[acp] (rxn26692, EC 1.3.1.10)